# ZNF420
Type: protein
Organism: Homo sapiens
Identifier: Q8TAQ5
Protein name: Zinc finger protein 420

Curated causal relations that act on it:
1. ATM (Serine-protein kinase ATM) down-regulates the activity of ZNF420 by phosphorylation at Ser68 (NTYETELsQWEMSDR).
  Evidence (PMID 19377469; Homo sapiens, HCT-116 cell; done): These results indicate that Apak is a genuine substrate of ATM kinase. Apak phosphorylation on Ser 68 is critical for p53-mediated apoptosis. in response to DNA damage, ATM is rapidly activated by autophosphorylation and mediates p53 activation through disruption of the Apak–p53 complex by phosphorylating Apak on Ser 68.